Thiamine diphosphate biosynthesis in Buchnera aphidicola subsp. Acyrthosiphon pisum (strain APS) (Acyrthosiphon pisum symbiotic bacterium)

Class: Cofactor biosynthesis

Sub-pathway: thiamine diphosphate from thiamine phosphate
Step 1 of 1: Thiamine-monophosphate kinase, gene thiL (BU460), UniProt P57532, EC 2.7.4.16
  thiamine phosphate + ATP = thiamine diphosphate + ADP [RHEA:15913]
  Evidence for the pathway: by sequence model
